a cis,cis-delta7,19-3-oxo-C38:2-[acp] (cpd28431) in ModelSEED biochemistry

formula C52H94N3O10PR2S, charge 0; SMILES *[NH2+][C@@H](COP(=O)([O-])OCC(C)(C)[C@@H](O)C(=O)NCCC(=O)NCCSC(=O)CC(=O)CCC/C=C\CCCCCCCCCC/C=C\CCCCCCCCCCCCCCCCCC)C(*)=O

Synonyms: cis-cis-D7-19-3-oxo-C38-2-ACPs

MetaCyc cis-cis-D7-19-3-oxo-C38-2-ACPs

Formed in:
- Malonyl-acyl-carrierprotein- + a cis,cis-delta5,17-C36:2-[acp] <=> CO2 + Holo-ACP-Synthases + a cis,cis-delta7,19-3-oxo-C38:2-[acp] (rxn26717, EC 2.3.1.179)
- Malonyl-acyl-carrierprotein- + a cis,cis-delta5,17-C36:2-[acp] <=> CO2 + ACP + a cis,cis-delta7,19-3-oxo-C38:2-[acp] (rxn45597)
Consumed in:
- NADPH + H+ + a cis,cis-delta7,19-3-oxo-C38:2-[acp] <=> NADP + a cis,cis-delta7,19-3-hydroxyC38:2-[acp] (rxn26601, EC 1.1.1.100)